Prolyl 4-hydroxylase subunit alpha-1 (gene P4HA1, UniProt Q1RMU3, BMDBP00668)

Organism: Bos taurus
Type: enzyme
EC: 1.14.11.2
General function: Involved in iron ion binding
Specific function: Catalyzes the post-translational formation of 4-hydroxyproline in -Xaa-Pro-Gly- sequences in collagens and other proteins.

Associated metabolites:
L-Proline; Oxoglutaric acid; Succinic acid; Iron; Hydroxyproline